Reaction: [methylated methoxylated-aromatic-compound-specific corrinoid protein]:tetrahydromethanopterin methyltransferase
KEGG reaction R12999

Equation:
Methyl-Co(III) corrinoid protein + 5,6,7,8-Tetrahydromethanopterin <=> 5-Methyl-5,6,7,8-tetrahydromethanopterin + Co(I) corrinoid protein

Compounds:
- 5,6,7,8-Tetrahydromethanopterin (C01217, C30H45N6O16P)
- 5-Methyl-5,6,7,8-tetrahydromethanopterin (C04488, C31H47N6O16P)
- Methyl-Co(III) corrinoid protein (C06020, C20H3CoN4R21)
- Co(I) corrinoid protein (C06021, C19CoN4R21)

Substrate-product pairs:
- 5,6,7,8-Tetrahydromethanopterin / 5-Methyl-5,6,7,8-tetrahydromethanopterin (RC00113)

Enzymes:
- [methyl-Co(III) methoxylated-aromatic-compound-specific corrinoid protein]---tetrahydromethanopterin methyltransferase (EC 2.1.1.384)

Cross-references:
- RHEA: 75870
